Category: Prader-Willi Syndrome
Organism: Homo sapiens
Source: DisGeNet, disease

Members (6):
- HERC2, MAGEL2, MKRN3, NDN, NPAP1, SNRPN